Relations of Homo sapiens CBLC in PhosphoSitePlus, through Pathway Commons

CBLC has its phosphorylation controlled by SRC [PMID 11804588, 20525694, 24425877].